Drug: Hippocampus
KEGG drug D09165
Also called: Seahorse

Properties:
* Source: Hippocampus kelloggi, Hippocampus histrix, Hippocampus kuda,  Hippocampus trimaculatus

Efficacy:
* Analeptic, Analgesic, Blood circulation promotor

Classification:
* Risk category of Japanese OTC drugs > Third-class OTC drugs > Crude drugs > Hippocampus
* Crude drugs > Animals > Fishes

Comment:
* Syngnathidae Hippocampus extirpated organ (dried)

Cross-references:
* PubChem: 96025845
